Organism: Bordetella avium (strain 197N)

Sub-pathway: L-histidine from 5-phospho-alpha-D-ribose 1-diphosphate
Step 1 of 9: ATP phosphoribosyltransferase, gene hisG (BAV3313), UniProt Q2KTT7, EC 2.4.2.17
  1-(5-phospho-beta-D-ribosyl)-ATP + diphosphate = 5-phospho-alpha-D-ribose 1-diphosphate + ATP [RHEA:18473]
  Location: Cytoplasm
  Evidence for the pathway: by sequence model
Step 1 of 9: ATP phosphoribosyltransferase regulatory subunit, gene hisZ (BAV2334), UniProt Q2KYA6
  Location: Cytoplasm
  Function: Required for the first step of histidine biosynthesis. May allow the feedback regulation of ATP phosphoribosyltransferase activity by histidine.
  Evidence for the pathway: by sequence model
Step 2 of 9: Phosphoribosyl-ATP pyrophosphatase, gene hisE (BAV3321), UniProt Q2KTS9, EC 3.6.1.31
  1-(5-phospho-beta-D-ribosyl)-ATP + H2O = 1-(5-phospho-beta-D-ribosyl)-5'-AMP + diphosphate + H(+) [RHEA:22828]
  Location: Cytoplasm
  Evidence for the pathway: by sequence model
Step 3 of 9: Phosphoribosyl-AMP cyclohydrolase, gene hisI (BAV3320), UniProt Q2KTT0, EC 3.5.4.19
  1-(5-phospho-beta-D-ribosyl)-5'-AMP + H2O = 1-(5-phospho-beta-D-ribosyl)-5-[(5-phospho-beta-D-ribosylamino)methylideneamino]imidazole-4-carboxamide [RHEA:20049]
  Cofactors: Mg(2+), Zn(2+)
  Location: Cytoplasm
  Evidence for the pathway: by sequence model
Step 4 of 9: 1-(5-phosphoribosyl)-5-[(5-phosphoribosylamino)methylideneamino] imidazole-4-carboxamide isomerase, gene hisA (BAV3318), UniProt Q2KTT2, EC 5.3.1.16
  1-(5-phospho-beta-D-ribosyl)-5-[(5-phospho-beta-D-ribosylamino)methylideneamino]imidazole-4-carboxamide = 5-[(5-phospho-1-deoxy-D-ribulos-1-ylimino)methylamino]-1-(5-phospho-beta-D-ribosyl)imidazole-4-carboxamide [RHEA:15469]
  Location: Cytoplasm
  Evidence for the pathway: by sequence model
Step 5 of 9: Imidazole glycerol phosphate synthase subunit HisF, gene hisF (BAV3319), UniProt Q2KTT1, EC 4.3.2.10
  5-[(5-phospho-1-deoxy-D-ribulos-1-ylimino)methylamino]-1-(5-phospho-beta-D-ribosyl)imidazole-4-carboxamide + L-glutamine = D-erythro-1-(imidazol-4-yl)glycerol 3-phosphate + 5-amino-1-(5-phospho-beta-D-ribosyl)imidazole-4-carboxamide + L-glutamate + H(+) [RHEA:24793]
  Location: Cytoplasm
  Evidence for the pathway: by sequence model
Step 6 of 9: Imidazoleglycerol-phosphate dehydratase, gene hisB (BAV3316), UniProt Q2KTT4, EC 4.2.1.19
  D-erythro-1-(imidazol-4-yl)glycerol 3-phosphate = 3-(imidazol-4-yl)-2-oxopropyl phosphate + H2O [RHEA:11040]
  Location: Cytoplasm
  Evidence for the pathway: by sequence model

Pathway: L-histidine biosynthesis (amino-acid biosynthesis) in Bordetella avium (strain 197N).
